4-(1H-imidazol-4-ylmethyl)piperidine
Gallus gallus, Comparative Toxicogenomics Database, MeSH C085755

Interactions in context:
- 4-(1H-imidazol-4-ylmethyl)piperidine binds to and results in increased activity of HRH3 protein (PMID 12065605)
- 4-(1H-imidazol-4-ylmethyl)piperidine binds to and results in increased activity of HRH4 protein (PMID 12065605)
